Pathway figure: Regenerative Medicine: Charting a New Course in Wound Healing
Paper: Regenerative Medicine: Charting a New Course in Wound Healing. Geoffrey C. Gurtner, et al. Adv Wound Care (New Rochelle). 2016 Jul 1;5(7):314-328. PMC4900191, Figure 2.
Automatic matches of the figure's words to Homo sapiens gene names (unchecked): CYLD, TAB2, TAB1, MYC, CD4, PROP1

Caption: Points along the Wnt pathway that may be targeted with regenerative approaches. As a primary regulator of development, the Wnt pathway is a target for regenerative strategies. Protein and small-molecule therapeutics are in development, as are inhibitory RNA strategies and gene therapies. Cells and matrix-based therapies may influence the Wnt pathway in more programmatic ways such as cell–cell or cell–matrix adhesion and stimulation or inhibition of gene expression. Illustration reproduced courtesy of Cell Signaling Technology, Inc.
